10 reactions in ModelSEED biochemistry, ordered through shared intermediates.

1. Glucose-1-phosphate <=> D-glucose-6-phosphate
  alpha-D-Glucose 1-phosphate 1,6-phosphomutase, rxn00704; EC 5.4.2.2, 5.4.2.5; dG'0 -1.7 +/- 0.6 kcal/mol (openTECR)
2. D-glucose-6-phosphate + ADPglucose <=> ADP + H+ + Trehalose 6-phosphate
  unnamed reaction, rxn44329; EC 2.4.1.347; dG'0 -1.0 +/- 0.6 kcal/mol (eQuilibrator)
3. H2O + Trehalose 6-phosphate <=> Phosphate + TRHL
  Trehalose-6-phosphate phosphohydrolase, rxn02004; EC 3.1.3.12; dG'0 -3.3 +/- 1.5 kcal/mol (dGPredictor)
4. alpha-Maltose <=> TRHL
  Maltose alpha-D-glucosylmutase, rxn15225; EC 5.4.99.16; dG'0 -0.7 +/- 0.7 kcal/mol (eQuilibrator)
5. ATP + alpha-Maltose <=> ADP + H+ + alpha-Maltose 1-phosphate
  ATP:alpha-maltose 1-phosphotransferase, rxn16791; EC 2.7.1.175; dG'0 -1.1 +/- 0.4 kcal/mol (eQuilibrator)
6. Glucose-1-phosphate + ADPglucose <=> ADP + H+ + alpha-Maltose 1-phosphate
  unnamed reaction, rxn41609; EC 2.4.1.342; dG'0 -1.1 +/- 1.8 kcal/mol (dGPredictor)
7. Glucose-1-phosphate <=> alpha-D-Glucose 6-phosphate
  phosphoglucose mutase, rxn20583; EC 5.4.2.2; dG'0 -1.7 +/- 0.6 kcal/mol (openTECR)
8. ADPglucose + alpha-D-Glucose 6-phosphate <=> ADP + H+ + Trehalose 6-phosphate
  RXN-761.c, rxn24327; EC 2.4.1.-
9. Phosphate => alpha-Maltose 1-phosphate
  starch synthase (maltosyl-transferring), rxn23328; EC 2.4.99.16; dG'0 -126.7 +/- 1.8 kcal/mol (dGPredictor)
10. 1-4-alpha-D-Glucan <=> GlgE-Glycogen
  unnamed reaction, rxn47237

The MetaCyc pathway above is glycogen biosynthesis III (from α-maltose 1-phosphate).
Classes: Glycogen and Starch Biosynthesis; Polysaccharide Biosynthesis; Glycan Biosynthesis; Glycan Pathways; Carbohydrate Biosynthesis
Contains: trehalose biosynthesis II; trehalose biosynthesis IV